14 reactions in ModelSEED biochemistry, ordered through shared intermediates.

1. L-Serine + H+ + Palmitoyl-CoA <=> CoA + CO2 + 3-Dehydrosphinganine
  Palmitoyl-CoA:L-serine C-palmitoyltransferase (decarboxylating), rxn00948; EC 2.3.1.50
2. NADP + Sphinganine <=> NADPH + H+ + 3-Dehydrosphinganine
  Sphinganine:NADP+ 3-oxidoreductase, rxn02134; EC 1.1.1.102; dG'0 6.2 +/- 0.3 kcal/mol (eQuilibrator)
3. NADPH + O2 + H+ + Sphinganine => H2O + NADP + Phytosphingosine
  Sphinganine, NADPH: oxygen oxidoreductase (4-hydroxylating), rxn04381; EC 1.14.-.-, 1.14.13.169
4. Phytosphingosine + Aldehydes <=> 3 H+ + Phytoceramides
  ceramide synthase, rxn26739
5. Phytoceramides <=> Alpha-hydroxyphytoceramides
  RXN3O-4042.c, rxn26740
6. Alpha-hydroxyphytoceramides + Inositol-Phosphates <=> IPC
  inositol phosphoceramide synthase, rxn26748; EC 2.4.1.-
7. GDP-mannose + IPC <=> GDP + MIPC
  inositol phosphorylceramide mannosyltransferase, rxn26749; EC 2.4.1.-
8. H+ + Inositol-Phosphates + MIPC <=> H2O + M(IP)2C
  RXN3O-680.c, rxn26750; EC 2.4.1.-
9. O2 + 2 H+ + Sphinganine + 2 FERROCYTOCHROME-B5 <=> H2O + Phytosphingosine + 2 FERRICYTOCHROME-B5
  dihydrospingosine C-4 hydroxylase, rxn44894; EC 1.14.18.5
10. Phytosphingosine + VERY-LONG-CHAIN-FATTY-ACYL-COA <=> CoA + H+ + Phytoceramides
  4-hydroxysphinganine N-acyltransferase, rxn48464
11. O2 + 2 H+ + 2 FERROCYTOCHROME-B5 + Phytoceramides <=> H2O + Alpha-hydroxyphytoceramides + 2 FERRICYTOCHROME-B5
  unnamed reaction, rxn41318; EC 1.14.18.6
12. Alpha-hydroxyphytoceramides + L-1-phosphatidyl-inositols <=> 1,2-Diacyl-sn-glycerol + IPC
  inositol phosphoceramide synthase, rxn44436
13. GDP-mannose + IPC <=> GDP + H+
  unnamed reaction, rxn43960
14. L-1-phosphatidyl-inositols + MIPC <=> 1,2-Diacyl-sn-glycerol + M(IP)2C
  unnamed reaction, rxn47905

These steps belong to the MetaCyc pathway sphingolipid biosynthesis (yeast).
Classes: Sphingolipid Biosynthesis; Fatty Acid and Lipid Biosynthesis